Organism: Xanthobacter versatilis

Member: Bifunctional protein GlmU, gene glmU (Xaut_4419), UniProt A7INP6, EC 2.7.7.23, 2.3.1.157
  alpha-D-glucosamine 1-phosphate + acetyl-CoA = N-acetyl-alpha-D-glucosamine 1-phosphate + CoA + H(+) [RHEA:13725]
  N-acetyl-alpha-D-glucosamine 1-phosphate + UTP + H(+) = UDP-N-acetyl-alpha-D-glucosamine + diphosphate [RHEA:13509]
  Cofactors: Mg(2+)
  Location: Cytoplasm
  Evidence for the pathway: by sequence model

Pathway: LPS lipid A biosynthesis (bacterial outer membrane biogenesis) in Xanthobacter versatilis.
